MMP2
Type: protein
Organism: Homo sapiens
Identifier: P08253
Protein name: 72 kDa type IV collagenase

Curated causal relations that act on it:
MMP25 (Matrix metalloproteinase-25) up-regulates the activity of MMP2 by cleavage at Asn66 (GCPKESCnLFVLKDT), Asn109 (CGNPDVAnYNFFPRK).
  Evidence (PMID 14583471; in vitro): Direct activation of pro-matrix metalloproteinase-2 by leukolysin/membrane-type 6 matrix metalloproteinase/matrix metalloproteinase 25 at the asn(109)-Tyr bond. Leukolysin Cleaves ProMMP-2 at Asn66-Leu and Asn109-Tyr.

HIF1A (Hypoxia-inducible factor 1-alpha) increases the expression of MMP2 by transcriptional regulation.
  Evidence (PMID 23093058; Homo sapiens): After exposure to hypoxia, HIF-1α protein was up-regulated, both mRNA and protein levels of E-cadherin were down-regulated and MMP-2 was up-regulated, while HIF-1α mRNA showed no significant change.

NODAL (Nodal homolog) increases the expression of MMP2 by transcriptional regulation (indirect).
  Evidence (PMID 20383200; Homo sapiens, GBM-8401 cell; Regulation): Ectopic expression of Nodal or activation of Nodal signaling by addition of rNodal increased MMP-2 protein level and cell invasion. the expression level of Nodal correlates well with MMP-2 expression and cell invasion.

RUNX2 (Runt-related transcription factor 2) increases the expression of MMP2 by transcriptional regulation (indirect).
  Evidence (PMID 22641097; Homo sapiens, thyroid cancer cell line): Effective silencing of Runx2 by short interfering RNA (siRNA) demonstrated downregulation of EMT-related molecules (SNAI2, SNAI3 and TWIST1), MMP2 and vasculogenic factors (VEGFA and VEGFC) in thyroid carcinoma cells.

TP53 (Cellular tumor antigen p53) increases the expression of MMP2 by transcriptional regulation (indirect).
  Evidence (PMID 10029407; Homo sapiens): p53 transcriptionally activates expression of the genes encoding epidermal growth factor receptor, matrix metalloproteinase (MMP)-2, cathepsin D, and thrombospondin-1 but represses expression of the genes encoding basic fibroblast growth factor and multidrug resistance-1.

TWIST1 (Twist-related protein 1) increases the expression of MMP2 by transcriptional regulation (indirect).
  Evidence (PMID 20646316; Homo sapiens, GBM-8401 cell): Individual genes upregulated by TWIST1 known to promote EMT and/or GBM invasion included SNAI2, MMP2, HGF, FAP and FN1.

A2M (Alpha-2-macroglobulin) down-regulates the activity of MMP2 by binding.
  Evidence (PMID 9344465; in vitro): Both PZP and a2M collagenase complexes incubated with gelatin demonstrated a significant inhibition of the catalytic activity  MMP-2 and MMP-9 cause a significant degradation of these bands and the background, a degradation which is prevented by both a2M and PZP.

PZP (Pregnancy zone protein) down-regulates the activity of MMP2 by binding.
  Evidence (PMID 9344465; in vitro): Both PZP and a2M collagenase complexes incubated with gelatin demonstrated a significant inhibition of the catalytic activity  MMP-2 and MMP-9 cause a significant degradation of these bands and the background, a degradation which is prevented by both a2M and PZP.

NME1 (Nucleoside diphosphate kinase A) represses the expression of MMP2 by transcriptional regulation (indirect).
  Evidence (PMID 17671192; Homo sapiens, MDA-MB-435 cell): To elucidate the molecular mechanism of Nm23-H1 motility suppression, expression microarray analysis of an MDA-MB-435 cancer cell line overexpressing wild-type Nm23-H1 was done and cross-compared with expression profiles from lines expressing the P96S and S120G mutants. Nine genes, MET, PTN, SMO, FZD1, L1CAM, MMP2, NETO2, CTGF, and EDG2, were down-regulated by wild-type but not by mutant Nm23-H1 expression.